# Didemnin B
KEGG compound C16847

Properties
- Formula: C57H89N7O15
- Exact mass: 1111.6417
- Mol weight: 1112.35

Cross-references
- CAS: 77327-05-0
- PubChem: 96023371
- KNApSAcK: C00044711
- PDB-CCD: 7C4[PDBj]
- NIKKAJI: J384.365C
